IGF2BP1 (Homo sapiens): relations recorded in Comparative Toxicogenomics Database
Gene-to-gene relations here were derived automatically, often by joining two papers through a shared chemical. They need not mean that one gene acts on the other.

IGF2BP1 changes the state of MYCN [PMID 37246217].
IGF2BP1 has its expression controlled by INS [PMID 28628672]; NOG [PMID 27188386]; TGFB1 [PMID 30165855].
IGF2BP1 has its state changed by AQP7 [PMID 11972053, 32406909]; AQP9 [PMID 11972053, 19341753, 32406909]; AS3MT [PMID 28537708, 32406909]; CTSL [PMID 23968587, 32406909]; GSTO1 [PMID 16930657, 32406909]; OGA; PNP [PMID 12928150, 19248796, 32406909]; SLCO1B1 [PMID 16479312, 32406909].
IGF2BP1 is affected by 17beta-estradiol [PMID 30165855]; 3-isobutyl-1-methyl-7H-xanthine [PMID 28628672]; 4,4'-sulfonyldiphenol [PMID 28628672]; Aflatoxin B2 alpha [PMID 30157460]; Arsenic [PMID 25304211]; Delta(9)-tetrahydrocannabinol [PMID 29691375]; N(alpha)-methyl-L-tryptophan [PMID 31054353]; aflatoxin B1 [PMID 27153756]; arsenite(3-) [PMID 32406909]; benzo[a]pyrene [PMID 27901495]; bisphenol F [PMID 28628672, 34186270]; butanal [PMID 26079696]; caffeine [PMID 35688186]; cisplatin [PMID 27392435, 27594783]; cobalt dichloride [PMID 19320972]; copper(II) sulfate [PMID 19549813]; dexamethasone [PMID 28628672]; diazinon [PMID 22964155]; dicrotophos [PMID 28302478]; dorsomorphin [PMID 27188386]; doxorubicin [PMID 34648132]; entinostat [PMID 26272509, 27188386]; enzyme inhibitor [PMID 23301498]; fulvestrant [PMID 31601247]; indometacin [PMID 28628672].
IGF2BP1 is affected by ivermectin [PMID 32959892]; lead(0) [PMID 28903495]; methylmercury chloride [PMID 28001369]; nickel sulfate [PMID 22714537]; paracetamol [PMID 26690555, 33387578]; pelabresib [PMID 37246217]; potassium chromate [PMID 22714537]; ribonucleotide; sodium arsenite [PMID 22714537, 29301061, 36209798]; succimer [PMID 26378955]; urethane [PMID 28818685]; valproic acid [PMID 21427059, 25979313, 28001369].
IGF2BP1 is in a complex with G3BP1; KCNQ1OT1.